Regulon: RbsR regulon
Species: Thermotoga petrophila RKU-1
Database: RegPrecise 3
Biological process: Ribose utilization
Effector: Ribose
Regulator family: LacI
Regulator locus tag: Tpet_1790
Regulog: RbsR - Thermotogales
Regulator type: Transcription factor
Regulation mode: repressor
Size: 6 genes in 1 operons
Method: comparative genomics reconstruction; positions are relative to the first gene's start codon

Regulated operons:
- rbsK-rbsR-rbsD-rbsA-rbsC-rbsB. Sites: TTGTGAAAACGATTTCGAAA at -56 (score 6.5); TTTCGAAAACGTTTTCAAAG at -44 (score 6.6). Genes: rbsK (Tpet_1789): Ribokinase (EC 2.7.1.15); rbsR (Tpet_1790): Predicted regulator of ribose utilization, LacI family; rbsD (Tpet_1791): D-ribose pyranase (D-ribose mutarotase) (EC 5.5.1.n1); rbsA (Tpet_1792): Ribose ABC transport system, ATP-binding protein RbsA (TC 3.A.1.2.1); rbsC (Tpet_1793): Ribose ABC transport system, permease protein RbsC (TC 3.A.1.2.1); rbsB (Tpet_1794): Ribose ABC transport system, periplasmic ribose-binding protein RbsB (TC 3.A.1.2.1).
